Target: ZIC3
Organism: Homo sapiens
Identifier: O60481
Protein name: Zinc finger protein ZIC 3

Regulation collected from pathway and interaction resources:
- Signalling regulators without a cited paper, each activates ZIC3: INHBE [Wang]
- MEIS1 (Homeobox protein Meis1) induces transcription of ZIC3 [ExTRI, NTNU.Curated; PMID 16631621]
- PBX1 (Pre-B-cell leukemia transcription factor 1) induces transcription of ZIC3 [ExTRI, NTNU.Curated; PMID 16631621]
- hsa-miR-155-5p targets the mRNA of ZIC3 [miRTarBase; PMID 18367535, 19177201]

Intercellular roles and location: intracellular